Reaction: NADH (MNXM10) + H(+) (MNXM1) + styrene (MNXM732935) + O2 (MNXM735438) = cis-3-ethenylcyclohexa-3,5-diene-1,2-diol (MNXM733765) + NAD(+) (MNXM8)
Mass and charge balanced.
Compounds:
- NADH (MNXM10; chebi:57945), C21H27N7O14P2, charge -2, SMILES NC(=O)C1=CN([C@@H]2O[C@H](COP(=O)([O-])OP(=O)([O-])OC[C@H]3O[C@@H](N4C=NC5=C4N=CN=C5N)[C@H](O)[C@@H]3O)[C@@H](O)[C@H]2O)C=CC1
- H(+) (MNXM1; mnx:PROTON), H, charge 1, SMILES [H+]
- styrene (MNXM732935; chebi:27452), C8H8, charge 0, SMILES C=CC1=CC=CC=C1
- O2 (MNXM735438; chebi:15379), O2, charge 0, SMILES O=O
- cis-3-ethenylcyclohexa-3,5-diene-1,2-diol (MNXM733765; chebi:28980), C8H10O2, charge 0, SMILES C=CC1=CC=CC(O)C1O
- NAD(+) (MNXM8; chebi:57540), C21H26N7O14P2, charge -1, SMILES NC(=O)C1=CC=C[N+]([C@@H]2O[C@H](COP(=O)([O-])OP(=O)([O-])OC[C@H]3O[C@@H](N4C=NC5=C4N=CN=C5N)[C@H](O)[C@@H]3O)[C@@H](O)[C@H]2O)=C1

The same reaction in each source database:
- KEGG: Styrene + Oxygen + NADH + H+ <=> Styrene-cis-2,3-dihydrodiol + NAD+
- ModelSEED: NADH + O2 + H+ + Styrene = NAD + Styrene cis-glycol

Names: R05417
EC numbers: 1.14.12.-
Source identifiers: KEGG R05417, ModelSEED rxn03717
MetaNetX MNXR109565
